trihazone A + 2-oxoglutarate + O2 + H(+) = trihazone D + succinate + 2 CO2 + H2O
Rhea reaction RHEA:72019

Left side:
- trihazone A [trihazone A(2−)]: CHEBI:190400; formula C20H24O6, charge -2; SMILES CCC(C)/C=C/C=C/CC/C=C(\C)C(=O)C1=C([O-])C(CC(=O)[O-])OC1=O
- 2-oxoglutarate [2-oxoglutarate(2−)]: CHEBI:16810; formula C5H4O5, charge -2; SMILES O=C([O-])CCC(=O)C(=O)[O-]
- O2 [dioxygen]: CHEBI:15379; formula O2, charge 0; SMILES O=O
- H(+) [hydron]: CHEBI:15378; formula H, charge 1; SMILES [H+]
Right side:
- trihazone D [trihazone D(1−)]: CHEBI:190401; formula C19H23O4, charge -1; SMILES C=C1OC(=O)C(C(=O)/C(C)=C/CC/C=C/C=C/C(C)CC)=C1[O-]
- succinate [succinate(2−)]: CHEBI:30031; formula C4H4O4, charge -2; SMILES O=C([O-])CCC(=O)[O-]
- H2O [water]: CHEBI:15377; formula H2O, charge 0; SMILES O
- 2 x CO2 [carbon dioxide]: CHEBI:16526; formula CO2, charge 0; SMILES O=C=O
Reaction SMILES (left to right): CCC(C)/C=C/C=C/CC/C=C(\C)C(=O)C1=C([O-])C(CC(=O)[O-])OC1=O.O=C([O-])CCC(=O)C(=O)[O-].O=O.[H+]>>C=C1OC(=O)C(C(=O)/C(C)=C/CC/C=C/C=C/C(C)CC)=C1[O-].O=C([O-])CCC(=O)[O-].O=C=O.O=C=O.[H]O[H]
Status: approved, chemically balanced.

Enzymes curated in Swiss-Prot (1 proteins, 1 organisms):
- Trichoderma harzianum (Hypocrea lixii): thnC, 2-oxoglutarate-dependent dioxygenase thnC (A0A0F9ZXE3; physiological direction left-to-right; experimental; PMID:33570538)

Literature: PMID:33570538
